Pathway figure: Diagram of the σEpathway.Notes: In the absence of extracytoplasmic stress, σE is sequestered at the bacterial inner membrane through its interaction with the anti-sigma factor RseA
Paper: Assay development and high-throughput screening for small molecule inhibitors of a Vibrio cholerae stress response pathway. Laura Stanbery, et al. Drug Des Devel Ther. 2017;11:2777-2785. PMC5614740, F1

Caption: Diagram of the σEpathway.Notes: In the absence of extracytoplasmic stress, σE is sequestered at the bacterial inner membrane through its interaction with the anti-sigma factor RseA. In the presence of unfolded outer membrane proteins or other stress, RseA is degraded in a sequential manner by the proteases DegS and RseP (also known as YaeL), releasing σE into the cytoplasm where it directs transcription of stress-inducible genes.
